Diltiazem Action Pathway
Source: PathBank, through Pathway Commons. Organism: Homo sapiens.
Genes (45): ABCC8, ABCC9, ALG10B, ATP1A1, ATP1A2, ATP1A3, ATP1A4, ATP1B1, ATP1B2, ATP1B3, CACNA1C, CACNA1G, CACNA1H, CACNA2D2, CACNB1, DLG1, FXYD2, HCN4, KCNA5, KCND3, KCNE1, KCNE2, KCNH2, KCNIP2, KCNJ11, KCNJ2, KCNJ3, KCNJ4, KCNJ5, KCNJ8, KCNK1, KCNQ1, RYR2, SCN5A, SCNN1A, SCNN1B, SCNN1D, SCNN1G, SLC8A1, SNTA1, SNTB1, SNTB2, TPM1, TPM2, TRPV5
Small molecules (3): calcium(2+); potassium(1+); sodium(1+)
These relations were computed from reaction records, so a cited paper may support only one of the underlying steps.

Relations between its molecules:
- Each of ABCC8, ABCC9, KCNA5, KCND3, KCNE1, KCNE2, KCNH2, KCNIP2, KCNJ11, KCNJ2, KCNJ3, KCNJ4, KCNJ5, KCNJ8, KCNK1, KCNQ1 catalyses a step that precedes the step catalysed by ATP1A1, ATP1A2, ATP1A3, ATP1A4, ATP1B1, ATP1B2, ATP1B3, FXYD2 [PMID 2430951, 2477373, 2559024, 2838329, 8798450, 8918259 and 64 more]; HCN4.
- Each of ALG10B, SNTA1, SNTB1, SNTB2 catalyses a step that precedes the step catalysed by ATP1A1, ATP1A2, ATP1A3, ATP1A4, ATP1B1, ATP1B2, ATP1B3, FXYD2, HCN4.
- Each of ATP1A1, ATP1A2, ATP1A3, ATP1A4, ATP1B1, ATP1B2, ATP1B3, FXYD2 catalyses a step that precedes the step catalysed by ABCC8, ABCC9, KCNA5, KCND3, KCNE1, KCNE2, KCNH2, KCNIP2, KCNJ11, KCNJ2, KCNJ3, KCNJ4, KCNJ5, KCNJ8, KCNK1, KCNQ1 [PMID 2430951, 2477373, 2559024, 2838329, 8798450, 8918259 and 64 more]; ALG10B, SNTA1, SNTB1, SNTB2; DLG1, SCN5A, SCNN1A, SCNN1B, SCNN1D, SCNN1G [PMID 1309946, 1325650, 2430951, 2477373, 2559024, 2838329 and 51 more]; SLC8A1 [PMID 1374913, 2430951, 2477373, 2559024, 2838329, 8021246 and 12 more].
- Each of CACNA1C, CACNA2D2, CACNB1, TRPV5 catalyses a step that precedes the step catalysed by RYR2; SLC8A1 [PMID 1309948, 1374913, 2457808, 2844759, 5961668, 6218823 and 54 more].
- Each of CACNA1G, CACNA1H catalyses a step that precedes the step catalysed by RYR2, SLC8A1.
- Each of DLG1, SCN5A, SCNN1A, SCNN1B, SCNN1D, SCNN1G catalyses a step that precedes the step catalysed by ATP1A1, ATP1A2, ATP1A3, ATP1A4, ATP1B1, ATP1B2, ATP1B3, FXYD2 [PMID 1309946, 1325650, 2430951, 2477373, 2559024, 2838329 and 51 more]; HCN4.
- HCN4 catalyses a step that precedes the step catalysed by ABCC8, ALG10B, DLG1, KCNA5, KCND3, KCNE1, KCNE2, KCNH2, KCNIP2, KCNJ2, KCNJ3, KCNJ4, KCNJ5, KCNJ8, KCNK1, KCNQ1, SCN5A, SCNN1A, SCNN1B, SCNN1D, SCNN1G, SLC8A1, SNTA1, SNTB1, SNTB2; ABCC9, KCNJ11 [PMID 9023774, 9230439, 9452476, 9831708, 10025409, 10219239 and 55 more].
- SLC8A1 catalyses a step that precedes the step catalysed by ATP1A1, ATP1A2, ATP1A3, ATP1A4, ATP1B1, ATP1B2, ATP1B3, FXYD2 [PMID 1374913, 2430951, 2477373, 2559024, 2838329, 8021246 and 12 more]; CACNA1C, CACNA2D2, CACNB1, TRPV5 [PMID 1309948, 1374913, 2457808, 2844759, 5961668, 6218823 and 54 more]; CACNA1G, CACNA1H, HCN4.
- Each of ABCC8, ABCC9, KCNA5, KCND3, KCNE1, KCNE2, KCNH2, KCNIP2, KCNJ11, KCNJ2, KCNJ3, KCNJ4, KCNJ5, KCNJ8, KCNK1, KCNQ1 controls transport of the chemical potassium(1+) [PMID 9023774, 9230439, 9452476, 9831708, 10025409, 10219239 and 51 more].
- Each of ALG10B, DLG1 controls transport of the chemical potassium(1+).
- Each of ATP1A1, ATP1A2, ATP1A3, ATP1A4, ATP1B1, ATP1B2, ATP1B3 controls transport of the chemical sodium(1+) [PMID 2430951, 2477373, 2559024, 2838329, 8798450, 8918259 and 7 more]; potassium(1+) [PMID 2430951, 2477373, 2559024, 2838329, 8798450, 8833915 and 10 more].
- Each of CACNA1C, CACNA2D2 controls transport of the chemical calcium(2+) [PMID 1309948, 2457808, 2844759, 5961668, 6218823, 7641683 and 63 more].
- Each of CACNA1G, CACNA1H controls transport of the chemical calcium(2+).
- Each of CACNB1, TRPV5 controls transport of the chemical calcium(2+) [PMID 1309948, 2457808, 2844759, 5961668, 6218823, 8107964 and 49 more].
- FXYD2 controls transport of the chemical potassium(1+), sodium(1+) [PMID 2430951, 2477373, 2559024, 2838329, 8798450, 8918259 and 7 more].
- HCN4 controls transport of the chemical sodium(1+); potassium(1+) [PMID 9023774, 9230439, 9452476, 9831708, 10025409, 10219239 and 51 more].
- RYR2 controls transport of the chemical calcium(2+) [PMID 2298749, 2321095, 2536303, 7588753, 8809036, 9395096 and 10 more].
- Each of SCN5A, SCNN1A, SCNN1B, SCNN1D, SCNN1G controls transport of the chemical sodium(1+) [PMID 1309946, 1325650, 7720699, 8626462, 8987816, 9037075 and 38 more].
- SLC8A1 controls transport of the chemical calcium(2+), sodium(1+) [PMID 1374913, 8021246, 12406570, 20298697, 26421717].
- Each of SNTA1, SNTB1, SNTB2 controls transport of the chemical sodium(1+).
- Found in complexes with one another: ATP1A1, ATP1A2, ATP1A3, ATP1A4, ATP1B1, ATP1B2, ATP1B3, FXYD2 [PMID 14681455, 18075585, 19542013, 21228272, 25772291, 35803952 and 1 more].
- Found in complexes with one another: ABCC8, ABCC9, KCNJ11, KCNJ8 [PMID 9182806, 9382894, 9488482, 9831708, 10194514, 14681455 and 6 more].
- Found in complexes with one another: SCN5A, SNTA1, SNTB1, SNTB2 [PMID 14681455, 19899002, 29068540].
- Found in complexes with one another: ALG10B, KCNE2, KCNH2 [PMID 10219239, 14681455].
- Found in complexes with one another: CACNA1C, CACNA2D2, CACNB1.
- Found in complexes with one another: CACNA1G, CACNA1H.
- Found in complexes with one another: DLG1, KCNA5.
- Found in complexes with one another: KCND3, KCNIP2.
- Found in complexes with one another: KCNE1, KCNQ1 [PMID 12623297, 14681455, 20974964, 25037568].
- Found in complexes with one another: KCNJ2, KCNJ4.
- Found in complexes with one another: KCNJ3, KCNJ5 [PMID 9478984, 9765280, 14681455].
- Found in complexes with one another: TPM1, TPM2.